Automatic matches of the figure's words to Homo sapiens gene names (unchecked): JAK2, JAK1, STAT1, ABCA1, IL19, IL24

Caption: Interferons after ligating to type II receptors activate JAK/STAT pathway resulting in foam cells formation leading directly to atherosclerosis development. That same pathway that transmits signals from interferons contributes to reduced expression of the liver X receptor and decrease synthesis of ATP-binding cassette transporter leading to pro-atherosclerotic lipid composition.
Paper: Clinical Aspects of Janus Kinase (JAK) Inhibitors in the Cardiovascular System in Patients with Rheumatoid Arthritis. Przemysław J. Kotyla, et al. Int J Mol Sci. 2020 Oct;21(19):7390. PMC7583966, F3
Pathway figure: Interferons after ligating to type II receptors activate JAK/STAT pathway resulting in foam cells formation leading directly to atherosclerosis development
